EC 4.6.1.2: guanylate cyclase (BRENDA) (part 18 of 20)
Reaction: GTP = 3',5'-cyclic GMP + diphosphate

Application (continued):
- medicine (guanylyl cyclase activity is related to intracellular Ca2+ mobilization and this Ca2+-cGMP cross-talk may in turn be associated with parasite infectivity); Leishmania donovani [Karmakar 2006]
- medicine (in red blood cells, an intact soluble guanylate cyclaseC/PDE5/PKG-dependent signaling pathway exists, which remains fully responsive to NO and guanylate cyclase stimulators/activators in patients with endothelial dysfunction); Homo sapiens [Cortese-Krott 2018]
- medicine (inhibition of sGC is an approach to restore hypoxic pulmonary vasoconstriction during endotoxemia); Mus musculus [Spohr 2009]
- medicine (limited species differences in sGC subunit distribution of primates and rodents. NO-cGMP signaling pathway may be involved in important brain functions such as memory formation, sensory processing, and behavior); Rattus norvegicus, Macaca fascicularis [Pifarre 2007]
- medicine (sensitivity of guanylyl cyclase heme nitrosylation as well as oxygen-dependent NO consumption may be particularly adapted to direct itinerant endothelial cells into hypoxic tissues in the setting of inflammation, wound healing, and cancer); Homo sapiens [Isenberg 2006]
- medicine (targeting soluble guanylate cyclase with BAY 41-2272 may represent a therapy in the management of voiding disturbances associated with impaired NO-cGMP signaling); Oryctolagus cuniculus [Toque 2008]
- medicine (the enzyme stimulation, e.g. by riociguat, is a strategy in treatment of pulmonary hypertension, moderate-to-severe phenotype, associated with impaired production of the vasodilator nitric oxide, study of safety, tolerability and efficacy in patients); Homo sapiens [Grimminger 2009]
- molecular biology (the enzyme is a favorable optogenetic tool for non-invasive, cell-selective, and spatio-temporally precise modulation of cAMP/cGMP with light. The rhodopsin domain from Catenaria is more photostable than that from Blastocladiella, and the signaling state persists longer, both of which are highly desirable traits for optogenetic applications); Catenaria anguillulae [Scheib 2018]
- molecular biology (the enzyme is a favorable optogenetic tools for non-invasive, cell-selective, and spatio-temporally precise modulation of cAMP/cGMP with light. The rhodopsin domain from Catenaria is more photostable than that from Blastocladiella, and the signaling state persists longer, both of which are highly desirable traits for optogenetic applications); Blastocladiella emersonii [Scheib 2018]
- pharmacology (activators of sGC may be beneficial in the treatment of a range of diseases including systemic and pulmonary hypertension, heart failure, atherosclerosis, peripheral arterial occlusive disease, thrombosis and renal fibrosis, overview); Homo sapiens [Schmidt 2009]
- pharmacology (alternative splicing can regulate endogenous ANP/GC-A signaling, thus, angiotensin II-induced alternative splicing of GC-A may represent a mechanism for reducing the sensitivity to atrial natriuretic peptide); Mus musculus [Hartmann 2008]
- pharmacology (pharmacological approaches do not allow cell specific manipulation of cyclic nucleotides in tissue and lack precision in space and time, limitations that can be overcome using the light-activated enzyme); Blastocladiella emersonii, Catenaria anguillulae [Scheib 2018]
- pharmacology (sGC is a target for therapeutic intervention in pulmonary arterial hypertension); Homo sapiens [Schermuly 2008]

Names used:
- GC-C is a member of the particulate guanylyl cyclase family; Mus musculus [Snook 2008]
- the enzyme is a member of the family of nucleotide cyclizing enzymes; Mus musculus, Homo sapiens, Rattus norvegicus, Sus scrofa, Bos taurus, Oryctolagus cuniculus, Canis lupus familiaris, Ovis aries [Hoenicka 2008]
- alpha1 sGC; Homo sapiens [Sharina 2008]
- alpha1 soluble guanylyl cyclase; Homo sapiens [Sharina 2008]
- alpha1beta1 guanylyl cyclase; Bos taurus [James 2009]
- alpha1beta1 sGC; Homo sapiens [Newton 2010]
- ANF-RGC; Mus musculus [Duda 2009]
- atrial natriuretic factor receptor guanylate cyclase; Mus musculus [Duda 2009]
- atrial natriuretic peptide receptor 2; Homo sapiens [Dickey 2016]
- BERhGC; Blastocladiella emersonii [Scheib 2018]
- BR1-GC; Arabidopsis thaliana [Kwezi 2007]
- brassinosteroid receptor 1; Arabidopsis thaliana [Kwezi 2007]
- CaRhGC; Catenaria anguillulae [Scheib 2018]
- CNP-sensitive guanyly cyclase; Bos taurus [Borges 2001]
- CNP-sensitive guanylyl cyclase; Bos taurus [Alfonzo 2006]
- CsGC-YO1; Callinectes sapidus [Zheng 2008]
- GC-A; Mus musculus, Rattus norvegicus, Homo sapiens [Mueller 2006, Kumar 2009, Usami 2008, Hartmann 2008, Duda 2009, Robinson 2012]
- GC-A (isoform); Rattus norvegicus, Homo sapiens [Shpakov 2010, Robinson 2011]
- GC-A receptor; Mus musculus [Schreier 2008]
- GC-B; Bos taurus, Homo sapiens [Borges 2001, Robinson 2012]
- GC-B (isoform); Rattus norvegicus, Homo sapiens [Shpakov 2010, Robinson 2011]
- GC-C; Mus musculus, Homo sapiens, Sus scrofa [Garin-Laflam 2009, Tian 2008, Lauber 2009, Gong 2011, Arshad 2013]
- GC-D; Rattus norvegicus, Mus musculus [Duda 2008, Sun 2009]
- GC-G; Mus musculus [Huang 2006, Lin 2008]
- GC1; Mus musculus [Baehr 2007]
- GC2; Mus musculus [Baehr 2007]
- GCA; Dictyostelium discoideum, Rattus norvegicus, Mus musculus [Roelofs 2002, Veltman 2004, Hodson 2006, Li 2009]
- GCC; Homo sapiens, Rattus norvegicus, Mus musculus [Vijayachandra 2000, Pitari 2006, Hodson 2006, Snook 2008]
- gcy-18; Caenorhabditis elegans [Inada 2006]
- gcy-23; Caenorhabditis elegans [Inada 2006]
- GCY-35; Caenorhabditis elegans [Vermehren 2006]
- gcy-8; Caenorhabditis elegans [Inada 2006]
- GTP-pyrophosphate liase cyclizing; Tetrahymena pyriformis [Shpakov 2012]
- GTP-pyrophosphate lyase; Mus musculus, Homo sapiens, Rattus norvegicus, Sus scrofa, Bos taurus, Oryctolagus cuniculus, Canis lupus familiaris, Ovis aries [Hoenicka 2008]
- guanyl cyclase B; Homo sapiens [Robinson 2012]
- guanylate cyclase 1; Mus musculus [Baehr 2007]
- guanylate cyclase 2; Mus musculus [Baehr 2007]
- guanylate cyclase A; Rattus norvegicus [Shpakov 2010]
- guanylate cyclase B; Rattus norvegicus [Shpakov 2010]
- guanylate cyclase C; Mus musculus [Garin-Laflam 2009]
- guanylyl cyclase; Dictyostelium discoideum, Homo sapiens, Arabidopsis thaliana [Veltman 2004, Tesmer 2008, Ashton 2011]
- guanylyl cyclase A; Dictyostelium discoideum, Homo sapiens [Roelofs 2002, Usami 2008, Robinson 2011, Robinson 2012]
- guanylyl cyclase B; Homo sapiens [Robinson 2011]
- guanylyl cyclase C; Homo sapiens, Rattus norvegicus, Mus musculus [Pitari 2006, Hodson 2006, Tian 2008, Snook 2008, Arshad 2013]
- guanylyl cyclase C receptor; Homo sapiens [Vijayachandra 2000]
- guanylyl cyclase-A; Mus musculus [Zhang 2008, Li 2009]
- guanylyl cyclase-A receptor; Mus musculus [Schreier 2008, Hartmann 2008]
- guanylyl cyclase-C; Sus scrofa, Mus musculus [Lauber 2009, Gong 2011]
- guanylyl cyclase-D; Mus musculus [Sun 2009]
- guanylyl cyclase-G; Mus musculus [Huang 2006, Lin 2008]
- Gyc-88E; Drosophila melanogaster [Huang 2007]
- Gyc-88E (atypical sGC); Drosophila melanogaster [Vermehren 2006]
- Gyc-89Da; Drosophila melanogaster [Morton 2008]
- Gyc-89Da (atypical sGC); Drosophila melanogaster [Vermehren 2006]
- Gyc-89Db; Drosophila melanogaster [Morton 2008]
- Gyc-89Db (atypical sGC); Drosophila melanogaster [Vermehren 2006]
- Gyca-99B; Drosophila melanogaster [Vermehren 2006]
- Gycb-100B; Drosophila melanogaster [Vermehren 2006]
- H-NOX; Clostridium botulinum, Caldanaerobacter subterraneus subsp. tengcongensis, Nostoc punctiforme [Poulos 2006, Boon 2006]
- L1 H-NOX; Legionella pneumophila [Boon 2006]
- L2 H-NOX; Legionella pneumophila [Boon 2006]
- membrane bound guanylate cyclase; Bos taurus [Hwang 2003]
- membrane bound guanylyl cyclase; Bos taurus [Borges 2001]
- membrane guanylate cyclase; Mus musculus [Duda 2009]
- membrane guanylyl cyclase receptor; Mus musculus, Homo sapiens [Kuhn 2009]
- membrane-bound GC; Homo sapiens, Rattus norvegicus, Oryctolagus cuniculus [Rambotti 2002]
- membrane-bound guanylate cyclase; Homo sapiens, Rattus norvegicus, Oryctolagus cuniculus, Patiria pectinifera, Asterias amurensis, Asterias forbesi [Rambotti 2002, Nakachi 2008]
- membrane-bound guanylyl cyclase; Bos taurus [Alfonzo 2006]
- mGc; Bos taurus [Alfonzo 2006]
- natriuretic peptide-activated guanylate cyclase; Rattus norvegicus [Abdelalim 2008]
- nitric oxid sensitive guanylyl cyclase; Homo sapiens [Koglin 2004]
- nitric oxide sensitive guanylyl cyclase; Rattus norvegicus [Haase 2010]
- nitric oxide sensitive-guanylyl cyclase; Rattus norvegicus [Cabilla 2009]
- nitric oxide-sensitive guanylate cyclase; Cavia porcellus [Iino 2008]
- nitric-oxide-sensitive guanylyl cyclase; Macaca mulatta, Macaca fascicularis, Callithrix jacchus [Bidmon 2006]
- NO receptor alpha1*beta1 isoform of soluble guanylyl cyclase; Rattus norvegicus [Chang 2005]
- NO receptor soluble guanylyl cyclase; Mus musculus [Mergia 2009]
- NO sensitive guanylyl cyclase; Rattus norvegicus [Haase 2010]
- NO- and haem-independent sGC; Homo sapiens [Schmidt 2009]
- NO- and haem-independent soluble guanylate cyclase; Homo sapiens [Schmidt 2009]
- NO-GC; Mus musculus [Schmidtko 2008]
- NO-GC1; Mus musculus [Mergia 2009]
- NO-GC2; Mus musculus [Mergia 2009]
- NO-independent, heme-dependent soluble guanylate cyclase; Homo sapiens [Stasch 2009]
- NO-sensitive GC; Cavia porcellus [Iino 2008]
- NO-sensitive guanylyl cyclase; Lymnaea stagnalis, Mus musculus [Ribeiro 2008, Schmidtko 2008]
- NO-sGC; Macaca mulatta, Macaca fascicularis, Callithrix jacchus [Bidmon 2006]
- NOsGC; Rattus norvegicus [Haase 2010]
- NP-GC; Bos taurus [Alfonzo 2006]
- NPR A; Homo sapiens [Otto 2017]
- NPR-A; Rattus norvegicus [Abdelalim 2008]
- NPR-B; Bos taurus, Rattus norvegicus [Alfonzo 2006, Abdelalim 2008]
- NPR1; Homo sapiens [Otto 2017]
- NPR2; Homo sapiens [Dickey 2016]
- ONE-GC; Rattus norvegicus [Duda 2008]
- ONE-GC membrane guanylate cyclase; Rattus norvegicus [Duda 2008]
- Pac2; Naegleria gruberi [Tanwar 2018]
- Pac3; Naegleria gruberi [Tanwar 2018]
- particulate GC; Canis lupus familiaris [Martin 2007]
- particulate guanylate cyclase; Mus musculus, Homo sapiens, Rhyacophila dorsalis [Madhani 2006, Secca 2011]
- particulate guanylyl cyclase; Canis lupus familiaris [Martin 2007]
- PepR1-GC; Arabidopsis thaliana [Ashton 2011]
- peptide hormone receptor guanylyl cyclase-C; Sus scrofa [Lauber 2009]
- PGC; Mus musculus, Homo sapiens, Rhyacophila dorsalis [Madhani 2006, Secca 2011]
- photoreceptor guanylyl cyclase; Homo sapiens [Peshenko 2008]
- phytosulfokine receptor; Arabidopsis thaliana [Kwezi 2011]
- PSK receptor; Arabidopsis thaliana [Kwezi 2011]
- PSKR1 (shows dual guanylate cyclase and kinase catalytic activities in vivo and in vitro); Arabidopsis thaliana [Kwezi 2011]
- ratGC; Bos taurus [Yamazaki 2005]
- receptor guanylyl cyclase; Callinectes sapidus [Zheng 2008]
- receptor-type guanylyl cyclase; Caenorhabditis elegans [Inada 2006]
- RET-GC1; Danio rerio [Raetscho 2009]
- retGC; Mus musculus, Bos taurus, Homo sapiens [Rosenzweig 2009, Makino 2008]
- RetGC1; Homo sapiens [Peshenko 2008]
- RetGC1 (isozyme); Mus musculus [Peshenko 2011]
- RetGC2 (isozyme); Mus musculus [Peshenko 2011]
- retinal guanylate cyclase; Mus musculus, Bos taurus, Homo sapiens [Rosenzweig 2009]
- retinal guanylyl cyclase; Homo sapiens [Peshenko 2008]
- retinal membrane guanylyl cyclase; Mus musculus [Makino 2008, Peshenko 2011]
- rGC; Callinectes sapidus [Zheng 2008]
- rhodopsin-guanylyl cyclase; Blastocladiella emersonii, Catenaria anguillulae [Scheib 2018]
- rod outer segment membrane guanylate cyclase type 1; Homo sapiens [Jankowska 2008]
- ROS-GC1; Bos taurus, Homo sapiens [Hwang 2003, Jankowska 2008]
- sGC; Bos taurus, Homo sapiens, Rattus norvegicus, Dictyostelium sp., Dictyostelium discoideum, Drosophila melanogaster, Mus musculus, Macaca mulatta, Macaca fascicularis, Callithrix jacchus, Vibrio cholerae serotype O1, Clostridium botulinum, Caldanaerobacter subterraneus subsp. tengcongensis, Legionella pneumophila, Nostoc punctiforme, Bombyx mori, Caenorhabditis elegans, Apis mellifera, Manduca sexta, Tribolium castaneum, Anopheles gambiae, Drosophila pseudoobscura, Sus scrofa, Oryctolagus cuniculus, Cavia porcellus, Canis lupus familiaris, Ovis aries, Mustela putorius furo, Cricetinae, Lymnaea stagnalis, Didelphis albiventris, Mammalia [Serfass 2001, Kosarikov 2001, Koglin 2004, Lamothe 2004, Roelofs 2002, Koglin 2003, Martin 2003, Ruiz-Stewart 2004, Lee 2000, Veltman 2004, Belik 2007, Huang 2007, Madhani 2006, Ro 2007, Bidmon 2006, Poulos 2006, Yazawa 2006, Boon 2006, Martin 2006, Winger 2007, Pifarre 2007, Ding 2007, Vermehren 2006, Veltman 2006, Rothkegel 2007]

References:
[Borges 2001] Borges, A.; de Villarroel, S.S.; Winand, N.J.; de Becemberg, I.L.; Alfonzo, M.J.; de Alfonzo, R.G. Molecular and biochemical characterization of a CNP-sensitive guanylyl cyclase in bovine tracheal smooth muscle (2001), Am. J. Respir. Cell Mol. Biol., 25, 98-103.
[Serfass 2001] Serfass, L.; Carr, H.S.; Aschenbrenner, L.M.; Burstyn, J.N. Calcium ion downregulates soluble guanylyl cyclase activity: Evidence for a two-metal ion catalytic mechanism (2001), Arch. Biochem. Biophys., 387, 47-56.
[Kosarikov 2001] Kosarikov, D.N.; Young, P.; Uversky, V.N.; Gerber, N.C. Human soluble guanylate cyclase: functional expression, purification and structural characterization (2001), Arch. Biochem. Biophys., 388, 185-197.
[Koglin 2004] Koglin, M.; Behrends, S. Native human nitric oxide sensitive guanylyl cyclase: purification and characterization (2004), Biochem. Pharmacol., 67, 1579-1585.
[Vijayachandra 2000] Vijayachandra, K.; Guruprasad, M.; Bhandari, R.; Manjunath, U.H.; Somesh, B.P.; Srinivasan, N.; Suguna, K.; Visweswariah, S.S. Biochemical characterization of the intracellular domain of the human guanylyl cyclase C receptor provides evidence for a catalytically active homotrimer (2000), Biochemistry, 39, 16075-16083.
[Lamothe 2004] Lamothe, M.; Chang, F.J.; Balashova, N.; Shirokov, R.; Beuve, A. Functional Characterization of Nitric Oxide and YC-1 Activation of Soluble Guanylyl Cyclase: Structural Implication for the YC-1 Binding Site? (2004), Biochemistry, 43, 3039-3048.
[Hwang 2003] Hwang, J.Y.; Lange, C.; Helten, A.; Hoeppner-Heitmann, D.; Duda, T.; Sharma, R.K.; Koch, K.W. Regulatory modes of rod outer segment membrane guanylate cyclase differ in catalytic efficiency and Ca2+-sensitivity (2003), Eur. J. Biochem., 270, 3814-3821.
[Roelofs 2002] Roelofs, J.; Van Haastert, P.J.M. Characterization of two unusual guanylyl cyclases from Dictyostelium (2002), J. Biol. Chem., 277, 9167-9174.
[Koglin 2003] Koglin, M.; Behrends, S. A Functional domain of the a1 subunit of soluble guanylyl cyclase is necessary for activation of the enzyme by nitric oxide and YC-1 but is not involved in heme binding (2003), J. Biol. Chem., 278, 12590-12597.
[Rambotti 2002] Rambotti, M.G.; Spreca, A.; Giambanco, I.; Sorci, G.; Donato, R. Ultracytochemistry as a tool for the study of the cellular and subcellular localization of membrane-bound guanylate cyclase (GC) activity. Applicability to both receptor-activated and receptor-independent GC activity (2002), Mol. Cell. Biochem., 230, 85-96.
[Martin 2003] Martin, E.; Sharina, I.; Kots, A.; Murad, F. A constitutively activated mutant of human soluble guanylyl cyclase (sGC): Implication for the mechanism of sGC activation (2003), Proc. Natl. Acad. Sci. USA, 100, 9208-9213.
[Ruiz-Stewart 2004] Ruiz-Stewart, I.; Tiyyagura, S.R.; Lin, J.E.; Kazerounian, S.; Pitari, G.M.; Schulz, S.; Martin, E.; Murad, F.; Waldman, S.A. Guanylyl cyclase is an ATP sensor coupling nitric oxide signaling to cell metabolism (2004), Proc. Natl. Acad. Sci. USA, 101, 37-42.
[Lee 2000] Lee, Y.C.; Martin, E.; Murad, F. Human recombinant soluble guanylyl cyclase: expression, purification, and regulation (2000), Proc. Natl. Acad. Sci. USA, 97, 10763-10768.
[Yamazaki 2005] Yamazaki, M.; Usukura, J.; Yamazaki, R.K.; Yamazaki, A. ATP binding is required for physiological activation of retinal guanylate cyclase (2005), Biochem. Biophys. Res. Commun., 338, 1291-1298.
[Chang 2005] Chang, F.J.; Lemme, S.; Sun, Q.; Sunahara, R.K.; Beuve, A. Nitric oxide-dependent allosteric inhibitory role of a second nucleotide binding site in soluble guanylyl cyclase (2005), J. Biol. Chem., 280, 11513-11519.
[Veltman 2004] Veltman, D.M.; Bosgraaf, L.; van Haastert, P.J.M. Unusual guanylyl cyclases and cGMP signaling in Dictyostelium discoideum (2004), Vitam. Horm., 69, 95-115.
[Belik 2007] Belik, J.; Hehne, N.; Pan, J.; Behrends, S. Soluble guanylate cyclase-dependent relaxation is reduced in the adult rat bronchial smooth muscle (2007), Am. J. Physiol. Lung Cell Mol. Physiol., 292, L699-L703.
[Martin 2007] Martin, F.L.; Supaporn, T.; Chen, H.H.; Sandberg, S.M.; Matsuda, Y.; Jougasaki, M.; Burnett, J.C. Distinct roles for renal particulate and soluble guanylyl cyclases in preserving renal function in experimental acute heart failure (2007), Am. J. Physiol. Regul. Integr. Comp. Physiol., 293, R1580-R1585.
[Duda 2008] Duda, T.; Sharma, R.K. ONE-GC membrane guanylate cyclase, a trimodal odorant signal transducer (2008), Biochem. Biophys. Res. Commun., 367, 440-445.
[Huang 2007] Huang, S.H.; Rio, D.C.; Marletta, M.A. Ligand binding and inhibition of an oxygen-sensitive soluble guanylate cyclase, Gyc-88E, from Drosophila (2007), Biochemistry, 46, 15115-15122.
[Madhani 2006] Madhani, M.; Okorie, M.; Hobbs, A.J.; MacAllister, R.J. Reciprocal regulation of human soluble and particulate guanylate cyclases in vivo (2006), Br. J. Pharmacol., 149, 797-801.
[Ro 2007] Ro, J.Y.; Lee, J.; Capra, N.F.; Zhang, Y. Role of soluble guanylate cyclase in the trigeminal subnucleus caudalis in capsaicin-induced muscle hypersensitivity (2007), Brain Res., 1184, 141-148.
[Bidmon 2006] Bidmon, H.J.; Mohlberg, H.; Habermann, G.; Buse, E.; Zilles, K.; Behrends, S. Cerebellar localization of the NO-receptive soluble guanylyl cyclase subunits-alpha(2)/beta (1) in non-human primates (2006), Cell Tissue Res., 326, 707-714.
[Poulos 2006] Poulos, T.L. Soluble guanylate cyclase (2006), Curr. Opin. Struct. Biol., 16, 736-743.
[Mueller 2006] Mueller, D.; Cortes-Dericks, L.; Budnik, L.T.; Brunswig-Spickenheier, B.; Pancratius, M.; Speth, R.C.; Mukhopadhyay, A.K.; Middendorff, R. Homologous and lysophosphatidic acid-induced desensitization of the atrial natriuretic peptide receptor, guanylyl cyclase-A, in MA-10 leydig cells (2006), Endocrinology, 147, 2974-2985.
[Huang 2006] Huang, Y.H.; Wei, C.C.; Su, Y.H.; Wu, B.T.; Ciou, Y.Y.; Tu, C.F.; Cooper, T.G.; Yeung, C.H.; Chu, S.T.; Tsai, M.T.; Yang, R.B. Localization and characterization of an orphan receptor, guanylyl cyclase-G, in mouse testis and sperm (2006), Endocrinology, 147, 4792-4800.
[Isenberg 2006] Isenberg, J.S.; Ridnour, L.A.; Thomas, D.D.; Wink, D.A.; Roberts, D.D.; Espey, M.G. Guanylyl cyclase-dependent chemotaxis of endothelial cells in response to nitric oxide gradients (2006), Free Radic. Biol. Med., 40, 1028-1033.
[Inada 2006] Inada, H.; Ito, H.; Satterlee, J.; Sengupta, P.; Matsumoto, K.; Mori, I. Identification of guanylyl cyclases that function in thermosensory neurons of Caenorhabditis elegans (2006), Genetics, 172, 2239-2252.
[Karmakar 2006] Karmakar, S.; Ukil, A.; Mukherjee, S.; Das, P.K. Regulation of guanylyl cyclase by intracellular Ca2+ in relation to the infectivity of the protozoan parasite, Leishmania donovani (2006), Int. J. Biochem. Cell Biol., 38, 1277-1289.
[Yazawa 2006] Yazawa, S.; Tsuchiya, H.; Hori, H.; Makino, R. Functional characterization of two nucleotide-binding sites in soluble guanylate cyclase (2006), J. Biol. Chem., 281, 21763-21770.
[Boon 2006] Boon, E.M.; Davis, J.H.; Tran, R.; Karow, D.S.; Huang, S.H.; Pan, D.; Miazgowicz, M.M.; Mathies, R.A.; Marletta, M.A. Nitric oxide binding to prokaryotic homologs of the soluble guanylate cyclase beta1 H-NOX domain (2006), J. Biol. Chem., 281, 21892-21902.
[Martin 2006] Martin, E.; Berka, V.; Bogatenkova, E.; Murad, F.; Tsai, A.L. Ligand selectivity of soluble guanylyl cyclase: effect of the hydrogen-bonding tyrosine in the distal heme pocket on binding of oxygen, nitric oxide, and carbon monoxide (2006), J. Biol. Chem., 281, 27836-27845.
[Baehr 2007] Baehr, W.; Karan, S.; Maeda, T.; Luo, D.G.; Li, S.; Bronson, J.D.; Watt, C.B.; Yau, K.W.; Frederick, J.M.; Palczewski, K. The function of guanylate cyclase 1 and guanylate cyclase 2 in rod and cone photoreceptors (2007), J. Biol. Chem., 282, 8837-8847.
[Winger 2007] Winger, J.A.; Derbyshire, E.R.; Marletta, M.A. Dissociation of nitric oxide from soluble guanylate cyclase and heme-nitric oxide/oxygen binding domain constructs (2007), J. Biol. Chem., 282, 897-907.
[Pifarre 2007] Pifarre, P.; Garcia, A.; Mengod, G. Species differences in the localization of soluble guanylyl cyclase subunits in monkey and rat brain (2007), J. Comp. Neurol., 500, 942-957.
[Ding 2007] Ding, J.D.; Weinberg, R.J. Distribution of soluble guanylyl cyclase in rat retina (2007), J. Comp. Neurol., 502, 734-745.
[Vermehren 2006] Vermehren, A.; Langlais, K.K.; Morton, D.B. Oxygen-sensitive guanylyl cyclases in insects and their potential roles in oxygen detection and in feeding behaviors (2006), J. Insect Physiol., 52, 340-348.
[Alfonzo 2006] Alfonzo, M.J.; de Aguilar, E.P.; de Murillo, A.G.; de Villarroel, S.S.; de Alfonzo, R.G.; Borges, A.; de Becemberg, I.L. Characterization of a G protein-coupled guanylyl cyclase-B receptor from bovine tracheal smooth muscle (2006), J. Recept. Signal Transduct. Res., 26, 269-297.
[Veltman 2006] Veltman, D.M.; Van Haastert, P.J. Guanylyl cyclase protein and cGMP product independently control front and back of chemotaxing Dictyostelium cells (2006), Mol. Biol. Cell, 17, 3921-3929.
[Pitari 2006] Pitari, G.M.; Li, T.; Baksh, R.I.; Waldman, S.A. Exisulind and guanylyl cyclase C induce distinct antineoplastic signaling mechanisms in human colon cancer cells (2006), Mol. Cancer Ther., 5, 1190-1196.
[Rothkegel 2007] Rothkegel, C.; Schmidt, P.M.; Atkins, D.J.; Hoffmann, L.S.; Schmidt, H.H.; Schroeder, H.; Stasch, J.P. Dimerization region of soluble guanylate cyclase characterized by bimolecular fluorescence complementation in vivo (2007), Mol. Pharmacol., 72, 1181-1190.
[Kwezi 2007] Kwezi, L.; Meier, S.; Mungur, L.; Ruzvidzo, O.; Irving, H.; Gehring, C. The Arabidopsis thaliana brassinosteroid receptor (AtBRI1) contains a domain that functions as a guanylyl cyclase in vitro (2007), PLoS ONE, 2, e449.
[Hodson 2006] Hodson, C.A.; Ambrogi, I.G.; Scott, R.O.; Mohler, P.J.; Milgram, S.L. Polarized apical sorting of guanylyl cyclase C is specified by a cytosolic signal (2006), Traffic, 7, 456-464.
[Cabilla 2009] Cabilla, J.P.; Ronchetti, S.A.; Nudler, S.I.; Miler, E.A.; Quinteros, F.A.; Duvilanski, B.H. Nitric oxide sensitive-guanylyl cyclase subunits expression changes during estrous cycle in anterior pituitary glands (2009), Am. J. Physiol. Endocrinol. Metab., 296, 731-737.
[Garin-Laflam 2009] Garin-Laflam, M.P.; Steinbrecher, K.A.; Rudolph, J.A.; Mao, J.; Cohen Md, M.B. Activation of guanylate cyclase C signaling pathway protects intestinal epithelial cells from acute radiation-induced apoptosis (2009), Am. J. Physiol. Gastrointest. Liver Physiol., 296, 740-749.
[Rosenzweig 2009] Rosenzweig, D.H.; Nair, K.S.; Levay, K.; Peshenko, I.V.; Crabb, J.W.; Dizhoor, A.M.; Slepak, V.Z. Interaction of retinal guanylate cyclase with the alpha subunit of transducin: potential role in transducin localization (2009), Biochem. J., 417, 803-812.
[Raetscho 2009] Raetscho, N.; Scholten, A.; Koch, K.W. Expression profiles of three novel sensory guanylate cyclases and guanylate cyclase-activating proteins in the zebrafish retina (2009), Biochim. Biophys. Acta, 1793, 1110-1114.
[Tian 2008] Tian, X.; Michal, A.M.; Li, P.; Wolfe, H.R.; Waldman, S.A.; Wickstrom, E. STa peptide analogs for probing guanylyl cyclase C (2008), Biopolymers, 90, 713-723.
[Kumar 2009] Kumar, P.; Bolden, G.; Arise, K.K.; Krazit, S.T.; Pandey, K.N. Regulation of natriuretic peptide receptor-A gene expression and stimulation of its guanylate cyclase activity by transcription factor Ets-1 (2009), Biosci. Rep., 29, 57-70.
[Hoenicka 2008] Hoenicka, M.; Schmid, C. Cardiovascular effects of modulators of soluble guanylyl cyclase activity (2008), Cardiovasc. Hematol. Agents Med. Chem., 6, 287-301.
[Schreier 2008] Schreier, B.; Boerner, S.; Voelker, K.; Gambaryan, S.; Schaefer, S.C.; Kuhlencordt, P.; Gassner, B.; Kuhn, M. The heart communicates with the endothelium through the guanylyl cyclase-A receptor: acute handling of intravascular volume in response to volume expansion (2008), Endocrinology, 149, 4193-4199.
[Ribeiro 2008] Ribeiro, M.; Straub, V.A.; Schofield, M.; Picot, J.; Benjamin, P.R.; OShea, M.; Korneev, S.A. Characterization of NO-sensitive guanylyl cyclase: expression in an identified interneuron involved in NO-cGMP-dependent memory formation (2008), Eur. J. Neurosci., 28, 1157-1165.
[Schermuly 2008] Schermuly, R.T.; Stasch, J.P.; Pullamsetti, S.S.; Middendorff, R.; Mueller, D.; Schlueter, K.D.; Dingendorf, A.; Hackemack, S.; Kolosionek, E.; Kaulen, C.; Dumitrascu, R.; Weissmann, N.; Mittendorf, J.; Klepetko, W.; Seeger, W.; Ghofrani, H.A.; Grimminger, F. Expression and function of soluble guanylate cyclase in pulmonary arterial hypertension (2008), Eur. Respir. J., 32, 881-891.
[Grimminger 2009] Grimminger, F.; Weimann, G.; Frey, R.; Voswinckel, R.; Thamm, M.; Boelkow, D.; Weissmann, N.; Mueck, W.; Unger, S.; Wensing, G.; Schermuly, R.T.; Ghofrani, H.A. First acute haemodynamic study of soluble guanylate cyclase stimulator riociguat in pulmonary hypertension (2009), Eur. Respir. J., 33, 785-792.
[Jankowska 2008] Jankowska, A.; Burczy?ska, B.; Duda, T.; Warchol, J.B. Rod outer segment membrane guanylate cyclase type 1 (ROS-GC1) calcium-modulated transduction system in the sperm (2008), Fertil. Steril., 93, 904-912.
[Zheng 2008] Zheng, J.; Nakatsuji, T.; Roer, R.D.; Watson, R.D. Studies of a receptor guanylyl cyclase cloned from Y-organs of the blue crab (Callinectes sapidus), and its possible functional link to ecdysteroidogenesis (2008), Gen. Comp. Endocrinol., 155, 780-788.
[Stasch 2009] Stasch, J.P.; Hobbs, A.J. NO-independent, haem-dependent soluble guanylate cyclase stimulators (2009), Handb. Exp. Pharmacol., 191, 277-308.
[Schmidt 2009] Schmidt, H.H.; Schmidt, P.M.; Stasch, J.P. NO- and haem-independent soluble guanylate cyclase activators (2009), Handb. Exp. Pharmacol., 191, 309-339.
[Mergia 2009] Mergia, E.; Koesling, D.; Friebe, A. Genetic mouse models of the NO receptor soluble guanylyl cyclases (2009), Handb. Exp. Pharmacol., 191, 33-46.
[Kuhn 2009] Kuhn, M. Function and dysfunction of mammalian membrane guanylyl cyclase receptors: lessons from genetic mouse models and implications for human diseases (2009), Handb. Exp. Pharmacol., 191, 47-69.
[Zhang 2008] Zhang, Q.; Saito, Y.; Naya, N.; Imagawa, K.; Somekawa, S.; Kawata, H.; Takeda, Y.; Uemura, S.; Kishimoto, I.; Nakao, K. The specific mineralocorticoid receptor blocker eplerenone attenuates left ventricular remodeling in mice lacking the gene encoding guanylyl cyclase-A (2008), Hypertens. Res., 31, 1251-1256.
[Usami 2008] Usami, S.; Kishimoto, I.; Saito, Y.; Harada, M.; Kuwahara, K.; Nakagawa, Y.; Nakanishi, M.; Yasuno, S.; Kangawa, K.; Nakao, K. Association of CT dinucleotide repeat polymorphism in the 5-flanking region of the guanylyl cyclase (GC)-A gene with essential hypertension in the Japanese (2008), Hypertens. Res., 31, 89-96.
[Lin 2008] Lin, H.; Cheng, C.F.; Hou, H.H.; Lian, W.S.; Chao, Y.C.; Ciou, Y.Y.; Djoko, B.; Tsai, M.T.; Cheng, C.J.; Yang, R.B. Disruption of guanylyl cyclase-G protects against acute renal injury (2008), J. Am. Soc. Nephrol., 19, 339-348.
[Tesmer 2008] Tesmer, J.J. Guanylyl cyclase sees the light (2008), J. Biol., 7, 31.
[Sharina 2008] Sharina, I.G.; Jelen, F.; Bogatenkova, E.P.; Thomas, A.; Martin, E.; Murad, F. Alpha1 soluble guanylyl cyclase (sGC) splice forms as potential regulators of human sGC activity (2008), J. Biol. Chem., 283, 15104-15113.
[Peshenko 2008] Peshenko, I.V.; Olshevskaya, E.V.; Dizhoor, A.M. Binding of guanylyl cyclase activating protein 1 (GCAP1) to retinal guanylyl cyclase (RetGC1). The role of individual EF-hands (2008), J. Biol. Chem., 283, 21747-21757.
[Hartmann 2008] Hartmann, M.; Skryabin, B.V.; Mueller, T.; Gazinski, A.; Schroeter, J.; Gassner, B.; Nikolaev, V.O.; Buenemann, M.; Kuhn, M. Alternative splicing of the guanylyl cyclase-A receptor modulates atrial natriuretic peptide signaling (2008), J. Biol. Chem., 283, 28313-28320.
[Makino 2008] Makino, C.L.; Peshenko, I.V.; Wen, X.H.; Olshevskaya, E.V.; Barrett, R.; Dizhoor, A.M. A role for GCAP2 in regulating the photoresponse. Guanylyl cyclase activation and rod electrophysiology in GUCA1B knock-out mice (2008), J. Biol. Chem., 283, 29135-29143.
[Morton 2008] Morton, D.B.; Stewart, J.A.; Langlais, K.K.; Clemens-Grisham, R.A.; Vermehren, A. Synaptic transmission in neurons that express the Drosophila atypical soluble guanylyl cyclases, Gyc-89Da and Gyc-89Db, is necessary for the successful completion of larval and adult ecdysis (2008), J. Exp. Biol., 211, 1645-1656.
[Snook 2008] Snook, A.E.; Stafford, B.J.; Li, P.; Tan, G.; Huang, L.; Birbe, R.; Schulz, S.; Schnell, M.J.; Thakur, M.; Rothstein, J.L.; Eisenlohr, L.C.; Waldman, S.A. Guanylyl cyclase C-induced immunotherapeutic responses opposing tumor metastases without autoimmunity (2008), J. Natl. Cancer Inst., 100, 950-961.
[Schmidtko 2008] Schmidtko, A.; Gao, W.; Koenig, P.; Heine, S.; Motterlini, R.; Ruth, P.; Schlossmann, J.; Koesling, D.; Niederberger, E.; Tegeder, I.; Friebe, A.; Geisslinger, G. cGMP produced by NO-sensitive guanylyl cyclase essentially contributes to inflammatory and neuropathic pain by using targets different from cGMP-dependent protein kinase I (2008), J. Neurosci., 28, 8568-8576.
[Nakachi 2008] Nakachi, M.; Matsumoto, M.; Terry, P.M.; Cerny, R.L.; Moriyama, H. Identification of guanylate cyclases and related signaling proteins in sperm tail from sea stars by mass spectrometry (2008), Mar. Biotechnol., 10, 564-571.
[Duda 2009] Duda, T.; Bharill, S.; Wojtas, I.; Yadav, P.; Gryczynski, I.; Gryczynski, Z.; Sharma, R.K. Atrial natriuretic factor receptor guanylate cyclase signaling: new ATP-regulated transduction motif (2009), Mol. Cell. Biochem., 324, 39-53.
[Iino 2008] Iino, S.; Horiguchi, K.; Nojyo, Y. Interstitial cells of Cajal are innervated by nitrergic nerves and express nitric oxide-sensitive guanylate cyclase in the guinea-pig gastrointestinal tract (2008), Neuroscience, 152, 437-448.
[Abdelalim 2008] Abdelalim, E.M.; Masuda, C.; Tooyama, I. Expression of natriuretic peptide-activated guanylate cyclases by cholinergic and dopaminergic amacrine cells of the rat retina (2008), Peptides, 29, 622-628.
[Sun 2009] Sun, L.; Wang, H.; Hu, J.; Han, J.; Matsunami, H.; Luo, M. Guanylyl cyclase-D in the olfactory CO2 neurons is activated by bicarbonate (2009), Proc. Natl. Acad. Sci. USA, 106, 2041-2046.
[Lauber 2009] Lauber, T.; Tidten, N.; Matecko, I.; Zeeb, M.; Roesch, P.; Marx, U.C. Design and characterization of a soluble fragment of the extracellular ligand-binding domain of the peptide hormone receptor guanylyl cyclase-C (2009), Protein Eng. Des. Sel., 22, 1-7.
[Toque 2008] Toque, H.A.; Antunes, E.; Teixeira, C.E.; De Nucci, G. Increased cyclic guanosine monophosphate synthesis and calcium entry blockade account for the relaxant activity of the nitric oxide-independent soluble guanylyl cyclase stimulator BAY 41-2272 in the rabbit penile urethra (2008), Urology, 72, 711-715.
[Newton 2010] Newton, M.; Niewczas, I.; Clark, J.; Bellamy, T.C. A real-time fluorescent assay of the purified nitric oxide receptor, guanylyl cyclase (2010), Anal. Biochem., 402, 129-136.
[James 2009] James, L.R.; Griffiths, C.H.; Garthwaite, J.; Bellamy, T.C. Inhibition of nitric oxide-activated guanylyl cyclase by calmodulin antagonists (2009), Br. J. Pharmacol., 158, 1454-1464.
[Li 2009] Li, Y.; Saito, Y.; Kuwahara, K.; Rong, X.; Kishimoto, I.; Harada, M.; Adachi, Y.; Nakanishi, M.; Kinoshita, H.; Horiuchi, M.; Murray, M.; Nakao, K. Guanylyl cyclase-A inhibits angiotensin II type 2 receptor-mediated pro-hypertrophic signaling in the heart (2009), Endocrinology, 150, 3759-3765.
[Spohr 2009] Spohr, F.; Busch, C.J.; Teschendorf, P.; Weimann, J. Selective inhibition of guanylate cyclase prevents impairment of hypoxic pulmonary vasoconstriction in endotoxemic mice (2009), J. Physiol. Pharmacol., 60(2), 107-112.
[Haase 2010] Haase, N.; Haase, T.; Kraehling, J.R.; Behrends, S. Direct fusion of subunits of heterodimeric nitric oxide sensitive guanylyl cyclase leads to functional enzymes with preserved biochemical properties: evidence for isoform specific activation by ciguates (2010), Biochem. Pharmacol., 80, 1676-1683.
[Peshenko 2011] Peshenko, I.V.; Olshevskaya, E.V.; Savchenko, A.B.; Karan, S.; Palczewski, K.; Baehr, W.; Dizhoor, A.M. Enzymatic properties and regulation of the native isozymes of retinal membrane guanylyl cyclase (RetGC) from mouse photoreceptors (2011), Biochemistry, 50, 5590-5600.
[Shpakov 2010] Shpakov, A.; Derkach, K.; Chistyakova, O.; Pertseva, M. Changes in the functional activity of membrane-bound guanylate cyclase forms in tissues of diabetic rats (2010), Dokl. Biochem. Biophys., 433, 219-222.
[Kwezi 2011] Kwezi, L.; Ruzvidzo, O.; Wheeler, J.I.; Govender, K.; Iacuone, S.; Thompson, P.E.; Gehring, C.; Irving, H.R. The phytosulfokine (PSK) receptor is capable of guanylate cyclase activity and enabling cyclic GMP-dependent signaling in plants (2011), J. Biol. Chem., 286, 22580-22588.
[Robinson 2011] Robinson, J.W.; Potter, L.R. ATP potentiates competitive inhibition of guanylyl cyclase A and B by the staurosporine analog, Go6976: Reciprocal regulation of ATP and GTP binding (2011), J. Biol. Chem., 286, 33841-33844.
[Secca 2011] Secca, T.; Sciaccaluga, M.; Marra, A.; Barberini, L.; Bicchierai, M.C. Biochemical activity and multiple locations of particulate guanylate cyclase in Rhyacophila dorsalis acutidens (Insecta: Trichoptera) provide insights into the cGMP signalling pathway in Malpighian tubules (2011), J. Insect Physiol., 57, 521-528.
[Ashton 2011] Ashton, A. Guanylyl cyclase activity in plants? (2011), Proc. Natl. Acad. Sci. USA, 108, E96.
[Gong 2011] Gong, R.; Ding, C.; Hu, J.; Lu, Y.; Liu, F.; Mann, E.; Xu, F.; Cohen, M.B.; Luo, M. Role for the membrane receptor guanylyl cyclase-C in attention deficiency and hyperactive behavior (2011), Science, 333, 1642-1646.
[Shpakov 2012] Shpakov, A.O.; Derkach, K.V.; Uspenskaya, Z.I. Glucose and cyclic adenosine monophosphate stimulate activities of adenylate cyclase and guanylate cyclase of Tetrahymena pyriformis infusoria (2012), Bull. Exp. Biol. Med., 152, 427-430.
[Arshad 2013] Arshad, N.; Ballal, S.; Visweswariah, S.S. Site-specific N-linked glycosylation of receptor guanylyl cyclase C regulates ligand binding, ligand-mediated activation and interaction with vesicular integral membrane protein 36, VIP36 (2013), J. Biol. Chem., 288, 3907-3917.
[Robinson 2012] Robinson, J.W.; Potter, L.R. Guanylyl cyclases A and B are asymmetric dimers that are allosterically activated by ATP binding to the catalytic domain (2012), Sci. Signal., 5, ra65.
[Tanwar 2018] Tanwar, M.; Sharma, K.; Moar, P.; Kateriya, S. Biochemical characterization of the engineered soluble photoactivated guanylate cyclases from microbes expands optogenetic tools (2018), Appl. Biochem. Biotechnol., 185, 1014-1028 .
[Dickey 2016] Dickey, D.M.; Edmund, A.B.; Otto, N.M.; Chaffee, T.S.; Robinson, J.W.; Potter, L.R. Catalytically active guanylyl cyclase B requires endoplasmic reticulum-mediated glycosylation, and mutations that inhibit this process cause dwarfism (2016), J. Biol. Chem., 291, 11385-11393 .
[Otto 2017] Otto, N.M.; McDowell, W.G.; Dickey, D.M.; Potter, L.R. A glutamate-substituted mutant mimics the phosphorylated and active form of guanylyl cyclase-A (2017), Mol. Pharmacol., 92, 67-74 .
[Scheib 2018] Scheib, U.; Broser, M.; Constantin, O.M.; Yang, S.; Gao, S.; Mukherjee, S.; Stehfest, K.; Nagel, G.; Gee, C.E.; Hegemann, P5 Rhodopsin-cyclases for photocontrol of cGMP/cAMP and 2.3 A structure of the adenylyl cyclase domain (2018), Nat. Commun., 9, 2046 .
[Cortese-Krott 2018] Cortese-Krott, M.M.; Mergia, E.; Kramer, C.M.; Lueckstaedt, W.; Yang, J.; Wolff, G.; Panknin, C.; Bracht, T.; Sitek, B.; Pernow, J.; Stasch, J.P.; Feelisch, M.; Koesling, D.; Kelm, M. Identification of a soluble guanylate cyclase in RBCs preserved activity in patients with coronary artery disease (2018), Redox Biol., 14, 328-337 .